Pathway figure: Negative regulators of JAK-STAT signaling
Paper: Negative regulators of STAT3 signaling pathway in cancers. Moli Wu, et al. Cancer Manag Res. 2019;11:4957-4969. PMC6549392, F1
Candidate Homo sapiens genes, from OCR of the figure and alias matching: JAK1, JAK2, JAK3, TYK2, SOAT1, STAT1, STAT2, STAT3, STAT4, STAT6, STAT5A, STAT5B, SLC25A3, REG1A, PTPRU, CISH

Caption: The negative regulators of JAK-STAT signaling. Binding of the ligand to cytokine receptor induces receptor dimerization and activation of receptor associated JAK kinase, which in turn phosphorylates STAT proteins. After forming a homodimer, STAT proteins translocate to the nucleus to control gene expression. Negative regulation of the JAK-STAT pathway is provided by PTPs, SOCS and PIAS proteins.
